MNXR177934: 20Alpha, 22Beta-Dihydroxycholesterol, Ferredoxin:Oxygen Oxidoreductase (Side-Chain-Cleaving)

Reaction: (20R,22R)-20,22-dihydroxycholesterol + H(+) + O2 + NADPH = NADP(+) + pregnenolone + 4-methylpentanal + 2 H2O
Mass and charge balanced.
Compounds:
- (20R,22R)-20,22-dihydroxycholesterol (MNXM1200; chebi:1294), C27H46O3, charge 0, SMILES CC(C)CC[C@@H](O)[C@](C)(O)[C@H]1CC[C@H]2[C@@H]3CC=C4C[C@@H](O)CC[C@]4(C)[C@H]3CC[C@]12C
- H(+) (MNXM1; mnx:PROTON), H, charge 1, SMILES [H+]
- O2 (MNXM735438; chebi:15379), O2, charge 0, SMILES O=O
- NADPH (MNXM738702; chebi:57783), C21H26N7O17P3, charge -4, SMILES NC(=O)C1=CN([C@@H]2O[C@H](COP(=O)([O-])OP(=O)([O-])OC[C@H]3O[C@@H](N4C=NC5=C4N=CN=C5N)[C@H](OP(=O)([O-])[O-])[C@@H]3O)[C@@H](O)[C@H]2O)C=CC1
- NADP(+) (MNXM5; chebi:58349), C21H25N7O17P3, charge -3, SMILES NC(=O)C1=CC=C[N+]([C@@H]2O[C@H](COP(=O)([O-])OP(=O)([O-])OC[C@H]3O[C@@H](N4C=NC5=C4N=CN=C5N)[C@H](OP(=O)([O-])[O-])[C@@H]3O)[C@@H](O)[C@H]2O)=C1
- pregnenolone (MNXM735193; chebi:16581), C21H32O2, charge 0, SMILES CC(=O)[C@H]1CC[C@H]2[C@@H]3CC=C4C[C@@H](O)CC[C@]4(C)[C@H]3CC[C@]12C
- 4-methylpentanal (MNXM992; chebi:17998), C6H12O, charge 0, SMILES CC(C)CCC=O
- H2O (WATER; mnx:WATER), H2O, charge 0, SMILES [H]O[H]
EC numbers: 1.14.15.6 (cholesterol monooxygenase (side-chain-cleaving))

The same reaction in each source database:
- BiGG HMR_1929 (20Alpha, 22Beta-Dihydroxycholesterol, Ferredoxin:Oxygen Oxidoreductase (Side-Chain-Cleaving)): 2 H2O H2O + Nicotinamide adenine dinucleotide phosphate + 4-Methylpentanal + Prgnlone c = H+ + Nicotinamide adenine dinucleotide phosphate - reduced + O2 O2 + Cholest-5-En-3Beta,20R,22R-Triol
- ModelSEED rxn26970 (RXN66-339.c): NADPH + O2 + H+ + 20alpha,22beta-Dihydroxycholesterol = 2 H2O + NADP + Pregnenolone + Isohexanal
- VMH HMR_1929: O2 + h + Nicotinamide adenine dinucleotide phosphate - reduced + Cholest-5-En-3Beta,20R,22R-Triol => 2 Water + Nicotinamide adenine dinucleotide phosphate + 4-methylpentanal + pregnenolone
